Organism: Homo sapiens
Category: Metabolite Pathway / Drug Action

Summary:
Remifentanil is a pharmacologically-active, synthetic, small molecule derived from fentanyl and belongs to a class of drugs called opioids. Opioids are therapeutically employed to achieve analgesia. Remifentanial’s rapid mechanism of action primarily involves its agonistic effects on mu-type opioid receptors which are inhibitory G-coupled protein receptors and lead to the inhibition of adenylate cyclase and decrease in cAMP production. Analgesia, anesthesia, and respiratory depression are a function of remifentanial’s action on these mu-type opioid receptors.

Proteins:
Sodium/potassium-transporting ATPase subunit alpha-3 (ATP1A3, P13637); Alpha-1A adrenergic receptor (ADRA1A, P35348); Glutamate [NMDA] receptor subunit 3A (GRIN3A, Q8TCU5); Sodium channel subunit beta-1 (SCN1B, Q07699); ATPase, (Na+)/K+ transporting, beta 4 polypeptide (B7ZKV8); Beta-endorphin (POMC, P01203); Sodium channel protein type 10 subunit alpha (SCN10A, Q9Y5Y9); Sodium/potassium-transporting ATPase subunit gamma (FXYD2, P54710); Sodium/potassium-transporting ATPase subunit beta-3 (ATP1B3, P54709); Sodium-dependent noradrenaline transporter (SLC6A2, P23975); Neuroendocrine convertase 2 (PCSK2, P16519); Neuronal acetylcholine receptor subunit alpha-4 (CHRNA4, P43681); Pro-opiomelanocortin (POMC, P01189); D(1A) dopamine receptor (DRD1, P21728); Neuronal acetylcholine receptor subunit beta-2 (CHRNB2, P17787); Sodium-dependent serotonin transporter (SLC6A4, P31645); Sodium/potassium-transporting ATPase subunit beta-1 (ATP1B1, P05026); Sodium/potassium-transporting ATPase subunit beta-2 (ATP1B2, P14415); Sodium/potassium-transporting ATPase subunit alpha-4 (ATP1A4, Q13733); Sodium/potassium-transporting ATPase subunit alpha-1 (ATP1A1, P05023); Voltage-dependent calcium channel subunit alpha-2/delta-2 (CACNA2D2, Q9NY47); Sodium-dependent dopamine transporter (SLC6A3, Q01959); Voltage-dependent P/Q-type calcium channel subunit alpha-1A (CACNA1A, O00555); Mu-type opioid receptor (OPRM1, P35372); Glutamate [NMDA] receptor subunit zeta-1 (GRIN1, Q05586); 5-hydroxytryptamine receptor 1A (HTR1A, P08908); Voltage-dependent L-type calcium channel subunit beta-1 (CACNB1, Q02641); Kv channel-interacting protein 2 (KCNIP2, Q9NS61); Glutamate [NMDA] receptor subunit epsilon-1 (GRIN2A, Q12879); Potassium voltage-gated channel subfamily D member 2 (KCND2, Q9NZV8); Sodium/potassium-transporting ATPase subunit alpha-2 (ATP1A2, P50993)

Metabolites:
Adenosine diphosphate; Adenosine triphosphate; Calcium; Dopamine; Norepinephrine; Phosphate; Potassium; Remifentanil; Serotonin; Sodium; Water

Reactions:
1. Transport: Potassium [Cytoplasm] => Potassium [Extracellular Space]; transporter: Nicotinic Acetylcholine Receptor (CHRNB2, CHRNA4), Voltage Gated Potassium Channel (KCND2, KCNIP2)
2. Transport: Sodium [Extracellular Space] => Sodium [Cytoplasm]; transporter: Sodium channel (SCN10A, SCN1B), Nicotinic Acetylcholine Receptor (CHRNB2, CHRNA4)
3. Transport: Calcium [Extracellular Space] => Calcium [Cytoplasm]; transporter: L type Calcium channel (CACNA2D2, CACNB1, CACNA1A), Nicotinic Acetylcholine Receptor (CHRNB2, CHRNA4), Glutamate receptor ionotropic (GRIN3A, GRIN2A, GRIN1)
4. Transport: Norepinephrine => Norepinephrine [Extracellular Space]
5. Transport: Sodium [Extracellular Space] + Norepinephrine [Extracellular Space] => Norepinephrine + Sodium; transporter: Sodium-dependent noradrenaline transporter (SLC6A2)
6. Transport: Serotonin => Serotonin [Extracellular Space]
7. Transport: Sodium [Extracellular Space] + Serotonin [Extracellular Space] => Serotonin + Sodium; transporter: Sodium-dependent serotonin transporter (SLC6A4)
8. Transport: Sodium [Extracellular Space] + Dopamine [Extracellular Space] => Dopamine + Sodium; transporter: Sodium-dependent dopamine transporter (SLC6A3)
9. Transport: Dopamine => Dopamine [Extracellular Space]
10. Adenosine triphosphate [Neuron, Cytoplasm] + Water [Neuron, Cytoplasm] + 3 Sodium [Neuron, Cytoplasm] + 2 Potassium [Neuron, Extracellular Space] => Adenosine diphosphate [Neuron, Cytoplasm] + Phosphate [Neuron, Cytoplasm] + 3 Sodium [Neuron, Extracellular Space] + 2 Potassium [Neuron, Cytoplasm]; catalyst: Sodium/potassium ATPase (ATP1A3, ATP1A2, FXYD2, ATP1B3, ATP1A4, ATP1B2, ATP1B1, ATP1A1) in Cell Membrane; EC 3.6.3.9
11. Pro-opiomelanocortin (POMC) => Beta-endorphin (POMC); catalyst: Neuroendocrine convertase 2 (PCSK2); EC 3.4.21.94
12. Transport: Beta-endorphin (POMC) => Beta-endorphin (POMC) [Extracellular Space]

Regulation:
Activation (+): Norepinephrine activation of Alpha-1A adrenergic receptor; Alpha-1A adrenergic receptor (ADRA1A) [Cell Membrane]; Norepinephrine [Extracellular Space]
Activation (+): Dopamine activation of dopamine receptor; Dopamine [Extracellular Space]; D(1A) dopamine receptor (DRD1) [Cell Membrane]
Activation (+): Remifentanil; Remifentanil activation of Mu-type opioid receptor; Mu-type opioid receptor (OPRM1) [Cell Membrane]
Activation (+): Beta-Endorphin activation of Mu-Type Receptor; Beta-endorphin (POMC) [Extracellular Space]; Mu-type opioid receptor (OPRM1) [Cell Membrane]
Activation (+): Serotonin activate of 5-hydroxytryptamine receptor 1A; 5-hydroxytryptamine receptor 1A (HTR1A) [Cell Membrane]; Serotonin [Extracellular Space]

Linked pathways:
Remifentanil activation of Mu-type opioid receptor; Beta-Endorphin activation of Mu-Type Receptor; Serotonin activate of 5-hydroxytryptamine receptor 1A; Norepinephrine activation of Alpha-1A adrenergic receptor; Dopamine activation of dopamine receptor

References:
PMID 16114980, PMID 18443637, PMID 29126136, PMID 7905839, PMID 7957926, PMID 7891175, PMID 11176968, PMID 10049321, PMID 8898206, PMID 1385409, PMID 1309651, PMID 7916667, PMID 9880589, PMID 10766861, PMID 10762351, PMID 9839820, PMID 16641997

Pathway: Remifentanil Action Pathway (SMP0000416, PW000422)